One subsystem of OptFlux repository model iFap484, a genome-scale metabolic model of Faecalibacterium prausnitzii: 8 reactions and 7 genes.

- ATP_C10H16N5O13P3 + 5-Formyltetrahydrofolate_C20H23N7O7 <=> ADP_C10H15N5O10P2 + Phosphate_H3O4P + 5,10-Methenyltetrahydrofolate_C20H21N7O6 in the cytosol. 5-formyltetrahydrofolate cyclo-ligase, encoded by FAEPRAA2165_01289.
- ATP_C10H16N5O13P3 + Formate_CH2O2 + 5,6,7,8-Tetrahydrofolate_C19H23N7O6 <=> ADP_C10H15N5O10P2 + Phosphate_H3O4P + 10-Formyltetrahydrofolate_C20H23N7O7 in the cytosol. formate-tetrahydrofolate ligase (EC 6.3.4.3), encoded by FAEPRAA2165_01688.
- H+ + 10-Formyltetrahydrofolate_C20H23N7O7 <=> H2O_H2O + 5,10-Methenyltetrahydrofolate_C20H21N7O6 in the cytosol. methenyltetrahydrofolate cyclohydrolase (EC 3.5.4.9), encoded by FAEPRAA2165_01286.
- NADPH_C21H30N7O17P3 + 5,10-Methenyltetrahydrofolate_C20H21N7O6 <=> NADP+_C21H28N7O17P3 + 5,10-Methylenetetrahydrofolate_C20H23N7O6 in the cytosol. methylenetetrahydrofolate dehydrogenase (NADP) (EC 1.5.1.5), encoded by FAEPRAA2165_01286.
- H2O_H2O + Dihydroneopterin monophosphate_C9H14N5O7P => Phosphate_H3O4P + Dihydroneopterin_C9H13N5O4 in the cytosol. Dihydroneopterin monophosphate dephosphorylase (EC 3.1.3.1), encoded by FAEPRAA2165_03012.
- H2O_H2O + 2-Amino-4-hydroxy-6-(erythro-1,2,3-trihydroxypropyl)dihydropteridine triphosphate_C9H16N5O13P3 => H+ + Diphosphate_H4O7P2 + Dihydroneopterin monophosphate_C9H14N5O7P in the cytosol. Dihydroneopterin triphosphate pyrophosphatase (EC 3.6.1.67), encoded by FAEPRAA2165_00145 and FAEPRAA2165_02601.
- ATP_C10H16N5O13P3 + L-Glutamate_C5H9NO4 + Dihydropteroate_C14H14N6O3 => ADP_C10H15N5O10P2 + H+ + Phosphate_H3O4P + 7,8-Dihydrofolate_C19H21N7O6 in the cytosol. dihydrofolate synthase (EC 6.3.2.12), encoded by FAEPRAA2165_03015.
- ATP_C10H16N5O13P3 + L-Glutamate_C5H9NO4 + Dihydropteroate_C14H14N6O3 => ADP_C10H15N5O10P2 + H+ + Phosphate_H3O4P + 7,8-Dihydrofolate_C19H21N7O6 in the cytosol. dihydrofolate synthase (EC 6.3.2.17), encoded by FAEPRAA2165_03015.

Genes: FAEPRAA2165_01289, FAEPRAA2165_01688, FAEPRAA2165_01286, FAEPRAA2165_03015, FAEPRAA2165_03012, FAEPRAA2165_00145, FAEPRAA2165_02601

Subsystem: Folate